# MAP3K3
Organism: Homo sapiens

Complexes listed under this subunit:
MAP2K5, MAP3K3 [PDB; PDB:2o2v]
MAP3K3, CCM2 [PDB; PDB:4y5o, PDB:4yl6]
KRIT1-CCM2-MEKK3 complex: KRIT1, MAP3K3, CCM2 [CORUM; PMID 16037064]
MAP2K4-MAP3K3-NBR1 complex: MAP2K4, NBR1, MAP3K3 [CORUM; PMID 25043814]
Map2k5-Map3k3 complex: MAP2K5, MAP3K19, MAP3K3 [Compleat; PMID 12912994]